# Chorismate--pyruvate lyase (ubiC, b4039, UniProt P26602); also called CL, CPL

Organism: Escherichia coli K-12 MG1655
EC: 4.1.3.40
Location: Cytoplasm
General function: Involved in chorismate lyase activity
Specific function: Removes the pyruvyl group from chorismate, with concomitant aromatization of the ring, to provide 4- hydroxybenzoate (4HB) for the ubiquinone pathway

## Pathways
Secondary Metabolites: Ubiquinol biosynthesis (PW000981); Secondary Metabolites: Ubiquinol biosynthesis 2 (PW002036); Metabolic pathways (eco01100); Ubiquinone and other terpenoid-quinone biosynthesis (ec00130)

## Metabolites
4-Hydroxybenzoic acid; Chorismate; Pyruvic acid

## Gene Ontology
Component: cell part; cytoplasm; intracellular part
Function: carbon-carbon lyase activity; catalytic activity; chorismate lyase activity; lyase activity; oxo-acid-lyase activity
Process: cellular metabolic process; coenzyme metabolic process; cofactor metabolic process; metabolic process; oxidoreduction coenzyme metabolic process; ubiquinone biosynthetic process; ubiquinone metabolic process

## References
PMID 8265357, PMID 9278503, PMID 11455603, PMID 16738553, PMID 11825618, PMID 1644758, PMID 1512213, PMID 1644192, PMID 8012607, PMID 16343413, PMID 10675300, PMID 8409922